Pathway figure: Convergent activation of the canonical NFKB pathway by microbial and inflammatory signals in the TIME
Paper: Interplay between bile acids, gut microbiota, and the tumor immune microenvironment: mechanistic insights and therapeutic strategies. Yan Tong, et al. Front Immunol. 2025;16(NA). PMC12354525, F1
Candidate Homo sapiens genes, from OCR of the figure and alias matching: CD14, IL6, TLR4, MYD88, MMP9

Caption: Convergent activation of the canonical NF-κB pathway by microbial and inflammatory signals in the TIME. This schematic illustrates two major upstream pathways that activate canonical NF-κB signaling in macrophages. (Left, green pathway) The TLR-dependent axis is initiated by microbial components such as lipopolysaccharide (LPS), which engage the CD14/MD-2/TLR4 receptor complex. (Right, blue pathway) The TLR-independent axis is triggered by pro-inflammatory cytokines like tumor necrosis factor-alpha (TNF-α), binding to TNFRs expressed in the TIME. Both axes converge on the activation of the IκB kinase (IKK) complex. IKK phosphorylates the inhibitor of NF-κB alpha (IκBα), promoting its ubiquitination and degradation by the proteasome. This releases the active NF-κB heterodimer (p50/p65), which undergoes further post-translational modifications (PTMs), such as phosphorylation and acetylation. The activated NF-κB translocates to the nucleus, binds to κB DNA response elements, and initiates transcription of tumor-promoting genes. Target genes contribute to key hallmarks of cancer: (1) chronic inflammation (e.g., TNF, IL-6), (2) immune evasion (e.g., PD-L1), (3) angiogenesis and metastasis (e.g., VEGF, MMP9), (4) cell proliferation and survival (e.g., MYC), and (5) cancer stemness. Sustained NF-κB activity thus mechanistically links microbial cues and chronic inflammation to cancers such as colorectal cancer (CRC) and hepatocellular carcinoma (HCC). While macrophages are the central model in this schematic, similar mechanisms operate in other myeloid cells within the TIME. (P, phosphorylation; Ub, ubiquitination; Ac, acetylation). By Figdraw
